8-(2,6-dichlorophenyl)-10-methyl-3-((4-morpholin-4-ylphenyl)amino)-2,4,10-triazabicyclo(4.4.0)deca-1,3,5,7-tetraen-9-one
Homo sapiens, Comparative Toxicogenomics Database, MeSH C511991

8-(2,6-dichlorophenyl)-10-methyl-3-((4-morpholin-4-ylphenyl)amino)-2,4,10-triazabicyclo(4.4.0)deca-1,3,5,7-tetraen-9-one results in decreased activity of protein:
- PKMYT1 (PMID 29941193)
